Category: nuclear body
Organism: Homo sapiens
Source: HumanCellMap, localization

Members (292):
ACIN1, AFF4, AKAP17A, AKAP8, API5, AQR, ARID1A, ARID1B, ARID5B, ARK2N, BCLAF1, BRCA1, BRD4, BRIP1, BUD13, C9orf78, CAAP1, CABIN1, CACTIN, CACUL1, CCAR1, CCAR2, CCDC12, CCNK, CCNT1, CDAN1, CDC5L, CDK11A, CDK12, CDK13, CDKN2AIP, CELF1, CELF2, CHERP, CLASRP, CLSPN, CPSF6, CPSF7, CRNKL1, CSTF2, CWC15, CWC22, CWC25, CWC27, CWF19L2, DAZAP1, DDX17, DDX39A, DDX39B, DDX41
DDX42, DDX46, DDX5, DDX59, DGCR8, DHX16, DHX38, DHX8, DHX9, DIDO1, DROSHA, EMSY, EP400, EPAS1, ERH, EWSR1, FIP1L1, FNBP4, FUBP1, FUS, GCFC2, GPATCH8, GTF2A1, HCFC1, HIRA, HNRNPA0, HNRNPA1L2, HNRNPA2B1, HNRNPA3, HNRNPAB, HNRNPC, HNRNPCL1, HNRNPD, HNRNPDL, HNRNPF, HNRNPH1, HNRNPH2, HNRNPH3, HNRNPK, HNRNPL, HNRNPM, HNRNPR, HNRNPU, HNRNPUL1, HTATSF1, IK, ILF3, INTS4, IRF2BP2, IWS1
JMJD1C, JMJD6, KDM3B, KHDRBS1, KHSRP, LUC7L3, MATR3, MBNL1, MED1, MED27, MEPCE, MFAP1, MMS22L, MMTAG2, MYEF2, NCBP3, NCOA2, NCOA5, NCOA6, NCOR1, NELFA, NELFE, NKAP, NKAPD1, NKTR, NONO, NPAT, NSRP1, NUDCD1, NUDT21, PAF1, PAXBP1, PCF11, PHF3, PHRF1, PLRG1, PMS2, PNISR, PNN, POLDIP3, PPHLN1, PPIG, PPIL4, PPP1R10, PPP4R3A, PPWD1, PQBP1, PRCC, PRP4K, PRPF3
PRPF40A, PRPF6, PRPF8, PRR14L, PSME3, PSME3IP1, PSPC1, PTBP1, PTBP2, PUF60, QKI, RALY, RAVER1, RAVER2, RBBP6, RBFOX2, RBM10, RBM12, RBM14, RBM15, RBM15B, RBM17, RBM20, RBM22, RBM25, RBM26, RBM27, RBM33, RBM39, RBM41, RBM5, RBM6, RBM7, RBMX, RNF8, RNPS1, RPRD2, RPS6KA5, RSBN1L, RSRC1, RSRC2, SAFB, SAFB2, SALL2, SAP130, SAP18, SAP30BP, SART1, SCAF1, SCAF11
SCAF4, SCAF8, SETD2, SF1, SF3A1, SF3B2, SFPQ, SFSWAP, SLTM, SLU7, SMAP, SNRNP200, SNRPD1, SNRPD2, SNRPD3, SNW1, SON, SPEN, SREK1, SRRM1, SRRM2, SRRT, SRSF10, SRSF11, SRSF3, SRSF4, SRSF6, SRSF7, SRSF9, STRBP, SUGP1, SUGP2, SYMPK, TAF15, TAF3, TAF6, TAF9, TARDBP, TCERG1, TFIP11, THOC1, THOC2, THRAP3, TLE3, TLK1, TLK2, TNPO2, TONSL, TP53BP1, TRIR
TSEN34, TTC14, U2AF1, U2AF2, U2SURP, UBN1, UBN2, UBR5, UNG, USP39, USP7, VIRMA, WAC, WBP11, WDHD1, WDR33, WDR70, WDR83, WTAP, XAB2, XRN2, YLPM1, YTHDC1, ZC3H11A, ZC3H13, ZC3H14, ZC3H18, ZC3H4, ZCCHC8, ZFC3H1, ZFR, ZMYM6, ZNF318, ZNF326, ZNF451, ZNF608, ZNF609, ZNF638, ZNF687, ZNF830, ZRANB2, ZSCAN18